A biochemical reaction

[Equation]
Chlorophyllide + H2O <=> 3-Hydroxyethylchlorophyllide a

[Compounds]
- H2O (C00001, H2O)
- Chlorophyllide (C02139, C35H34MgN4O5)
- 3-Hydroxyethylchlorophyllide a (C18154, C35H36MgN4O6)

[Substrate-product pairs]
- Chlorophyllide / 3-Hydroxyethylchlorophyllide a (RC02412)

[Pathways]
- Porphyrin metabolism (map00860)
- Biosynthesis of secondary metabolites (map01110)

This reaction is 3-hydroxyethylchlorophyllide-a hydro-lyase (chlorophyllide-a-forming).
KEGG reaction R09059

[Enzymes]
- chlorophyllide a 31-hydratase (EC 4.2.1.165)

[Orthologs]
- 3-vinyl bacteriochlorophyllide hydratase (bchF, K11336)

[Cross-references]
- RHEA: 15072
